# IscR - Burkholderia

Organism: Burkholderia
Source: RegPrecise 3
Regulator type: Transcription factor
Regulation mode: activator (repressor)
Genomes: Burkholderia mallei ATCC 23344 (8 genes); Burkholderia xenovorans LB400 (8 genes); Burkholderia vietnamiensis G4 (8 genes); Burkholderia pseudomallei K96243 (8 genes); Burkholderia cepacia AMMD (8 genes); Burkholderia phymatum STM815 (8 genes); Burkholderia sp. 383 (8 genes); Burkholderia glumae BGR1 (8 genes)
Most common sites: ATACTTGACCAAAATCGTCAAGATT, ATACTTGACTAAATTGGTCAAATAT, ATACTTGACTAAAATCGTCAAATAT, ATACTTGACAAAAATCGTCAAGATT, ATACTTGACTAAATCGGTCATGTAT, ATACTTGACAAAACTTGTCGAGAAT

Regulated gene orthologs, most conserved first:
- iscR (Iron-sulfur cluster regulator IscR): 8 of 8 genomes (BMA1709, Bxe_A1552, Bcep1808_2206, BPSL2290, Bamb_2164, Bphy_1459, Bcep18194_A5433, bglu_1g24710)
- iscS (Cysteine desulfurase (EC 2.8.1.7), IscS subfamily): 8 of 8 genomes (BMA1708, Bxe_A1553, Bcep1808_2205, BPSL2289, Bamb_2163, Bphy_1458, Bcep18194_A5432, bglu_1g24700)
- iscU (Iron-sulfur cluster assembly scaffold protein IscU): 8 of 8 genomes (BMA1707, Bxe_A1554, Bcep1808_2204, BPSL2288, Bamb_2162, Bphy_1457, Bcep18194_A5431, bglu_1g24690)
- iscA (Iron binding protein IscA for iron-sulfur cluster assembly): 8 of 8 genomes (BMA1706, Bxe_A1555, Bcep1808_2203, BPSL2287, Bamb_2161, Bphy_1456, Bcep18194_A5430, bglu_1g24680)
- hscB (Chaperone protein HscB): 8 of 8 genomes (BMA1705, Bxe_A1556, Bcep1808_2202, BPSL2286, Bamb_2160, Bphy_1455, Bcep18194_A5429, bglu_1g24670)
- hscA (Chaperone protein HscA): 8 of 8 genomes (BMA1704, Bxe_A1557, Bcep1808_2201, BPSL2285, Bamb_2159, Bphy_1454, Bcep18194_A5428, bglu_1g24660)
- fdx (Ferredoxin, 2Fe-2S type, ISC system): 8 of 8 genomes (BMA1703, Bxe_A1558, Bcep1808_2200, BPSL2284, Bamb_2158, Bphy_1453, Bcep18194_A5427, bglu_1g24650)
- yfhJ (putative Fe-S cluster assembly protein): 8 of 8 genomes (BMA1702, Bxe_A1559, Bcep1808_2199, BPSL2283, Bamb_2157, Bphy_1452, Bcep18194_A5426, bglu_1g24640)

Biological process: Iron-sulfur cluster biogenesis
Effector: Iron-sulfur cluster redox state
Regulator family: Rrf2
